MNXR121495: reaction in the MetaNetX namespace

Reaction: CO2 + 2-Oxo-9-methylthiononanoic acid = 3-carboxy-9-(methylsulfanyl)-2-oxononanoate + 2 H(+)
Mass and charge balanced.
Compounds:
- CO2 (MNXM13; chebi:16526), CO2, charge 0, SMILES O=C=O
- 2-Oxo-9-methylthiononanoic acid (MNXM3822; chebi:80974), C10H18O3S, charge 0, SMILES CSCCCCCCCC(=O)C(=O)O
- 3-carboxy-9-(methylsulfanyl)-2-oxononanoate (MNXM164248; metacycM:CPD-19488), C11H16O5S, charge -2, SMILES CSCCCCCCC(C(=O)[O-])C(=O)C(=O)[O-]
- H(+) (MNXM1; mnx:PROTON), H, charge 1, SMILES [H+]

The same reaction in each source database:
- MetaCyc RXN-18203: 3-carboxy-9-(methylsulfanyl)-2-oxononanoate + H+ => 9-(methylsulfanyl)-2-oxononanoate + CO2
- ModelSEED rxn44269: H+ + 3-carboxy-9-(methylsulfanyl)-2-oxononanoate = CO2 + 9-Methylthio-2-nonanoic acid
